Candidate Homo sapiens genes, from OCR of the figure and alias matching: GSK3B, ATF2, CREB1, WNT6, WNT7A, CREB3, GSK3A, CREB3L4, WNT3, CREM, BAAT, CREB5, WNT2B, WNT10B, WNT11, WNT16, WNT5A, WNT8B, WNT7B, CREB3L1, WNT8A, WNT2, WNT9A, ATF1, CREB3L3, WNT1, CREB3L2, WNT9B, WNT4, WNT5B, WNT10A, WNT3A

Caption: The GSK-3 serine/threonine kinase promotes MLL-FP-mediated leukemogenesis by increasing the recruitment of HOXA9 and its cofactor MEIS1 to target genes. GSK3 has a role in multiple cellular pathways, such as Wnt signaling. Wnt signaling is repressed by GSK-3, which induces β-catenin phosphorylation and degradation [,]. Interestingly, independent of its role in Wnt signaling, GSK-3 has an opposing pro-oncogenic role in MLL-FP leukemia, as its inhibition leads to G1 arrest []. Further investigation into how the cell cycle is regulated by GSK-3 demonstrated its ability to directly phosphorylate CREB, leading to the formation of a complex including CREB, MEIS1, HOXA9, and CBP to activate HOX/MEIS1 downstream targets () []. These results identify GSK-3-mediated HOX protein recruitment as a critical pathway for MLL-FP-mediated leukemogenesis.
Paper: Menin as a Hub Controlling Mixed Lineage Leukemia. Austin Thiel, et al. Bioessays. ;34(9):771-780. PMC3536020, F5
Pathway figure: GSK-3 serine/threonine kinase promotes MLL-FP-mediated leukemogenesis by increasing the recruitment of HOXA9 and its cofactor MEIS1 to target genes
